Paper: PMC4631303
Pathway figure: Reg IV activates the EGFR/Akt/AP-1 signaling pathway
